Olfr694 (MGI:MGI:3030528)
GO-CAM causal activity model. Organism: Mus musculus.

Annotated activities:
- Or2ag1b acts causally upstream of or within G protein-coupled receptor signaling pathway [PMID 14611657]
- Or2ag1b acts causally upstream of or within sensory perception of smell [PMID 14611657]
- Or2ag1b has olfactory receptor activity [PMID 14611657]
Other statements:
- Or2ag1b (located in membrane) [PMID 14611657]